Pyridoxine 5'-phosphate biosynthesis in Prochlorococcus marinus (strain MIT 9303)

Class: Cofactor biosynthesis

Sub-pathway: pyridoxine 5'-phosphate from D-erythrose 4-phosphate
Step 5 of 5: Pyridoxine 5'-phosphate synthase, gene pdxJ (P9303_09561), UniProt A2C897, EC 2.6.99.2
  3-amino-2-oxopropyl phosphate + 1-deoxy-D-xylulose 5-phosphate = pyridoxine 5'-phosphate + phosphate + 2 H2O + H(+) [RHEA:15265]
  Location: Cytoplasm
  Evidence for the pathway: by sequence model
